TBRG4: innate immunity interactions
Curated in InnateDB. Organism: Homo sapiens.

- BRD4 interacts with TBRG4 (physical association; TBRG4 dna). chromatin immunoprecipitation assay, epithelial cell, prostate cancer cell line, PMID 27223260
- ERG interacts with TBRG4 (physical association; TBRG4 dna). chromatin immunoprecipitation assay, epithelial cell, prostate cancer cell line, PMID 27223260